MNXR205006: reaction in the MetaNetX namespace

Reaction: (S)-3-Hydroxyhexadecanoyl-CoA (MNXM1364271) [side 1] = (S)-3-Hydroxyhexadecanoyl-CoA (MNXM1364271) [side 2]
Mass and charge balanced. Transport between compartments.
Compounds:
- (S)-3-Hydroxyhexadecanoyl-CoA (MNXM1364271; hmdb:HMDB0003932), C37H66N7O18P3S, charge 0, SMILES CCCCCCCCCCCCC[C@H](O)CC(=O)SCCNC(=O)CCNC(=O)C(O)C(C)(C)COP(=O)(O)OP(=O)(O)OC[C@H]1O[C@@H](N2C=NC3=C2N=CN=C3N)[C@H](O)[C@@H]1OP(=O)(O)O

The same reaction in each source database:
- VMH HDECAACBP: 3-hydroxyhexadecanoylcoa [mitochondrion] => 3-hydroxyhexadecanoylcoa [cytosol]
